# Limb-girdle muscular dystrophy
KEGG disease H00593
Category: Nervous system disease; Musculoskeletal disease

Limb-girdle muscular dystrophy (LGMD) is a heterogeneous group of inherited disorders characterized by progressive muscle weakness that begins from the proximal limb muscles. The disease is not congenital, with the age at onset of symptoms varying from early childhood to late adulthood. The primary distinction is between the autosomal dominant (LGMDD) and the autosomal recessive forms (LGMDR). According to the disease mechanisms, the LGMDs may be grouped as follows: dystrophin-dystroglycan complex defects, membrane defects, enzymatic, sarcomeric, and nuclear lamina.

Genes:
- (LGMDD1) DNAJB6 (DnaJ heat shock protein family (Hsp40) member B6)
- (LGMDD2) TNPO3 (transportin 3)
- (LGMDD3) HNRNPDL (heterogeneous nuclear ribonucleoprotein D like)
- (LGMDD4/R1) CAPN3 (calpain 3)
- (LGMDR2) DYSF (dysferlin)
- (LGMDR3) SGCA (sarcoglycan alpha)
- (LGMDR4) SGCB (sarcoglycan beta)
- (LGMDR5) SGCG (sarcoglycan gamma)
- (LGMDR6) SGCD (sarcoglycan delta)
- (LGMDR7) TCAP (titin-cap)
- (LGMDR8) TRIM32 (tripartite motif containing 32)
- (LGMDR9) FKRP (fukutin related protein)
- (LGMDR10) TTN (titin)
- (LGMDR11) POMT1 (protein O-mannosyltransferase 1)
- (LGMDR12) ANO5 (anoctamin 5)
- (LGMDR13) FKTN (fukutin)
- (LGMDR14) POMT2 (protein O-mannosyltransferase 2)
- (LGMDR15) POMGNT1 (protein O-linked mannose N-acetylglucosaminyltransferase 1 (beta 1,2-))
- (LGMDR16) DAG1 (dystroglycan 1)
- (LGMDR17) PLEC (plectin)
- (LGMDR18) TRAPPC11 (trafficking protein particle complex subunit 11)
- (LGMDR19) GMPPB (GDP-mannose pyrophosphorylase B)
- (LGMDR20) CRPPA (CDP-L-ribitol pyrophosphorylase A)
- (LGMDR21) POGLUT1 (protein O-glucosyltransferase 1)
- (LGMDR23) LAMA2 (laminin subunit alpha 2)
- (LGMDR24) POMGNT2 (protein O-linked mannose N-acetylglucosaminyltransferase 2 (beta 1,4-))
- (LGMDR25) BVES (popeye domain cAMP effector 1)
- (LGMDR26) POPDC3 (popeye domain cAMP effector 3)
- (LGMDR27) JAG2 (jagged canonical Notch ligand 2)
- (LGMDR28) HMGCR (3-hydroxy-3-methylglutaryl-CoA reductase)
- (LGMDR29) SNUPN (snurportin 1)
- (MDRCMTT) LIMS2 (LIM zinc finger domain containing 2)
- (MRRSDC) TOR1AIP1 (torsin 1A interacting protein 1)

Pathways:
- Cytoskeleton in muscle cells (hsa04820)
- Integrin signaling (hsa04518)
- Other types of O-glycan biosynthesis (hsa00514)
- ECM-receptor interaction (hsa04512)

Networks:
- Efferocytosis (nt06535)
- Cytoskeleton in muscle cells (nt06539)
- Spliceosome (nt06547)
- Integrin signaling (nt06548)

Subgroups:
- Sarcoglycanopathies
- Rippling muscle disease
- Calpainopathy
- Muscular dystrophy-dystroglycanopathy type C
- Muscular dystrophy, autosomal recessive, with cardiomyopathy and triangular tongue (MDRCMTT)
- Muscular dystrophy, autosomal recessive, with rigid spine and distal joint contractures (MRRSDC)

Classification:
- Human diseases in ICD-11 classification > 08 Diseases of the nervous system > Diseases of neuromuscular junction or muscle > Primary disorders of muscles > 8C70  Muscular dystrophy
- Pathway-based classification of diseases > Replication, repair and transcription > nt06547  Spliceosome
- Pathway-based classification of diseases > Cellular processes > nt06548  Integrin signaling
- Pathway-based classification of diseases > Cellular processes > nt06535  Efferocytosis
- Pathway-based classification of diseases > Cellular processes > nt06539  Cytoskeleton in muscle cells

Cross-references:
- ICD-11: 8C70.4
- MeSH: D049288
- OMIM: 603511 608423 609115 618129 253600 253601 608099 604286 253700 601287 601954 254110 607155 608807 609308 611307 611588 613158 613157 613818 613723 615356 615352 616052 617232 618138 618135 616812 618848 616827 620375 620793 619566 617072

References:
- Nigro V et al. Limb girdle muscular dystrophies: update on genetic diagnosis and therapeutic approaches. Curr Opin Neurol 24:429-36 (2011) doi:10.1097/WCO.0b013e32834aa38d
- Harms MB et al. Exome sequencing reveals DNAJB6 mutations in dominantly-inherited myopathy. Ann Neurol 71:407-16 (2012) PMID:22334415 [LGMDD1]
- Palenzuela L et al. A novel autosomal dominant limb-girdle muscular dystrophy (LGMD 1F) maps to 7q32.1-32.2. Neurology 61:404-6 (2003) PMID:12913210 [LGMDD2]
- Vieira NM et al. A defect in the RNA-processing protein HNRPDL causes limb-girdle muscular dystrophy 1G (LGMD1G). Hum Mol Genet 23:4103-10 (2014) PMID:24647604 [LGMDD3]
- Vissing J et al. A heterozygous 21-bp deletion in CAPN3 causes dominantly inherited limb girdle muscular dystrophy. Brain 139:2154-63 (2016) PMID:27259757 [LGMDD4]
- Richard I et al. Mutations in the proteolytic enzyme calpain 3 cause limb-girdle muscular dystrophy type 2A. Cell 81:27-40 (1995) PMID:7720071 [LGMDR1]
- Bashir R et al. A gene related to Caenorhabditis elegans spermatogenesis factor fer-1 is mutated in limb-girdle muscular dystrophy type 2B. Nat Genet 20:37-42 (1998) PMID:9731527 [LGMDR2]
- Roberds SL et al. Missense mutations in the adhalin gene linked to autosomal recessive muscular dystrophy. Cell 78:625-33 (1994) PMID:8069911 [LGMDR3]
- Lim LE et al. Beta-sarcoglycan: characterization and role in limb-girdle muscular dystrophy linked to 4q12. Nat Genet 11:257-65 (1995) PMID:7581448 [LGMDR4]
- Noguchi S et al. Mutations in the dystrophin-associated protein gamma-sarcoglycan in chromosome 13 muscular dystrophy. Science 270:819-22 (1995) PMID:7481775 [LGMDR5]
- Nigro V et al. Autosomal recessive limb-girdle muscular dystrophy, LGMD2F, is caused by a mutation in the delta-sarcoglycan gene. Nat Genet 14:195-8 (1996) PMID:8841194 [LGMDR6]
- Moreira ES et al. Limb-girdle muscular dystrophy type 2G is caused by mutations in the gene encoding the sarcomeric protein telethonin. Nat Genet 24:163-6 (2000) PMID:10655062 [LGMDR7]
- Frosk P et al. Limb-girdle muscular dystrophy type 2H associated with mutation in TRIM32, a putative E3-ubiquitin-ligase gene. Am J Hum Genet 70:663-72 (2002) PMID:11822024 [LGMDR8]
- Brockington M et al. Mutations in the fukutin-related protein gene (FKRP) cause a form of congenital muscular dystrophy with secondary laminin alpha2 deficiency and abnormal glycosylation of alpha-dystroglycan. Am J Hum Genet 69:1198-209 (2001) PMID:11592034 [LGMDR9]
- Hackman P et al. Tibial muscular dystrophy is a titinopathy caused by mutations in TTN, the gene encoding the giant skeletal-muscle protein titin. Am J Hum Genet 71:492-500 (2002) PMID:12145747 [LGMDR10]
- Balci B et al. An autosomal recessive limb girdle muscular dystrophy (LGMD2) with mild mental retardation is allelic to Walker-Warburg syndrome (WWS) caused by a mutation in the POMT1 gene. Neuromuscul Disord 15:271-5 (2005) PMID:15792865 [LGMDR11]
- Bolduc V et al. Recessive mutations in the putative calcium-activated chloride channel Anoctamin 5 cause proximal LGMD2L and distal MMD3 muscular dystrophies. Am J Hum Genet 86:213-21 (2010) PMID:20096397 [LGMDR12]
- Godfrey C et al. Fukutin gene mutations in steroid-responsive limb girdle muscular dystrophy. Ann Neurol 60:603-10 (2006) PMID:17044012 [LGMDR13]
- Godfrey C et al. Refining genotype phenotype correlations in muscular dystrophies with defective glycosylation of dystroglycan. Brain 130:2725-35 (2007) PMID:17878207 [LGMDR14]
- Clement EM et al. Mild POMGnT1 mutations underlie a novel limb-girdle muscular dystrophy variant. Arch Neurol 65:137-41 (2008) PMID:18195152 [LGMDR15]
- Hara Y et al. A dystroglycan mutation associated with limb-girdle muscular dystrophy. N Engl J Med 364:939-46 (2011) PMID:21388311 [LGMDR16]
- Gundesli H et al. Mutation in exon 1f of PLEC, leading to disruption of plectin isoform 1f, causes autosomal-recessive limb-girdle muscular dystrophy. Am J Hum Genet 87:834-41 (2010) PMID:21109228 [LGMDR17]
- Bogershausen N et al. Recessive TRAPPC11 mutations cause a disease spectrum of limb girdle muscular dystrophy and myopathy with movement disorder and intellectual disability. Am J Hum Genet 93:181-90 (2013) PMID:23830518 [LGMDR18]
- Carss KJ et al. Mutations in GDP-mannose pyrophosphorylase B cause congenital and limb-girdle muscular dystrophies associated with hypoglycosylation of alpha-dystroglycan. Am J Hum Genet 93:29-41 (2013) PMID:23768512 [LGMDR19]
- Tasca G et al. Limb-girdle muscular dystrophy with alpha-dystroglycan deficiency and mutations in the ISPD gene. Neurology 80:963-5 (2013) PMID:23390185 [LGMDR20]
- Servian-Morilla E et al. A POGLUT1 mutation causes a muscular dystrophy with reduced Notch signaling and satellite cell loss. EMBO Mol Med 8:1289-1309 (2016) PMID:27807076 [LGMDR21]
- Gavassini BF et al. Clinical and molecular characterization of limb-girdle muscular dystrophy due to LAMA2 mutations. Muscle Nerve 44:703-9 (2011) PMID:21953594 [LGMDR23]
- Endo Y et al. Milder forms of muscular dystrophy associated with POMGNT2 mutations. Neurol Genet 1:e33 (2015) PMID:27066570 [LGMDR24]
- Schindler RF et al. POPDC1(S201F) causes muscular dystrophy and arrhythmia by affecting protein trafficking. J Clin Invest 126:239-53 (2016) PMID:26642364 [LGMDR25]
- Vissing J et al. POPDC3 Gene Variants Associate with a New Form of Limb Girdle Muscular Dystrophy. Ann Neurol 86:832-843 (2019) PMID:31610034 [LGMDR26]
- Coppens S et al. A form of muscular dystrophy associated with pathogenic variants in JAG2. Am J Hum Genet 108:840-856 (2021) PMID:33861953 [LGMDR27]
- Yogev Y et al. Limb girdle muscular disease caused by HMGCR mutation and statin myopathy treatable with mevalonolactone. Proc Natl Acad Sci U S A 120:e2217831120 (2023) PMID:36745799 [LGMDR28]
- Nashabat M et al. SNUPN deficiency causes a recessive muscular dystrophy due to RNA mis-splicing and ECM dysregulation. Nat Commun 15:1758 (2024) PMID:38413582 [LGMDR29]
- Chardon JW et al. LIMS2 mutations are associated with a novel muscular dystrophy, severe cardiomyopathy and triangular tongues. Clin Genet 88:558-64 (2015) PMID:25589244 [MDRCMTT]
- Kayman-Kurekci G et al. Mutation in TOR1AIP1 encoding LAP1B in a form of muscular dystrophy: a novel gene related to nuclear envelopathies. Neuromuscul Disord 24:624-33 (2014) PMID:24856141 [MRRSDC]
